Regulator: Galanthamine hydrobromide
Type: chemical
Organism: Homo sapiens
Identifier: CID:121587

Targets:
- Galanthamine hydrobromide (chemical) down-regulates ACHE by chemical inhibition. Other